Glutamic acid decarboxylase (gene GAD65, UniProt Q9UGI5, HMDBP09005)

Organism: Homo sapiens
Type: enzyme
General function: Involved in carboxy-lyase activity
Domains: Pyridoxal_deC (PF00282)

Associated metabolites
Pyridoxal 5'-phosphate; Phenelzine (PMID 7931216)

Gene Ontology
Function: catalytic activity; pyridoxal phosphate binding; cofactor binding; binding; carboxy-lyase activity; lyase activity; carbon-carbon lyase activity
Process: metabolic process; cellular metabolic process; carboxylic acid metabolic process; oxoacid metabolic process; organic acid metabolic process

References
PMID 10814590